Ibuprofen
Cavia porcellus, Comparative Toxicogenomics Database, MeSH D007052

Ibuprofen results in increased expression of mRNA:
- DDIT3 (PMID 15131590)
